Regulon: BetI regulon
Organism: Shewanella woodyi ATCC 51908
Source: RegPrecise 3
Regulator type: Transcription factor
Regulation mode: repressor
Size: 5 genes in 1 operons
Method: comparative genomics reconstruction; positions are relative to the first gene's start codon
Biological process: Osmotic stress response
Effector: Betaine
Regulator family: TetR
Regulator locus tag: Swoo_1198
Regulog: BetI - Shewanellaceae

Regulated operons:
Operon betI-betB-betA-betT-Sbal_1327
  Site: TTAATTGAACGTTCAATTAA at -83 (score 7.5)
  betI (Swoo_1198): glycine betaine biosynthesis transcriptional regulator, TetR family
  betB (Swoo_1197): Betaine aldehyde dehydrogenase (EC 1.2.1.8)
  betA (Swoo_1196): Choline dehydrogenase (EC 1.1.99.1)
  betT (Swoo_1195): Predicted choline transporter BetT, BCCT family
  Sbal_1327 (Swoo_1194): Conserved hypothetical protein 2001
